EC 2.3.1.B37: phenylglycine N-acetyltransferase (BRENDA)
Reaction: acetyl-CoA + L-phenylglycine = (2S)-2-acetylamino-2-phenylacetic acid
Class: Transferases > Acyltransferases > Transferring groups other than aminoacyl groups
Synonyms: NatA

Protein:
- natA (W0SLW8); Chryseobacterium sp., Chryseobacterium sp. 5-3B [Takenaka 2014]

Substrates and products:
- the enzyme shows low activity for 5-aminosalicylic acid (5.5%), 4-aminobenzoic acid (2.5%), D-4-hydroxyphenylglycine (2.4%), DL-homophenylalanine (1.9%), DL-phenylalanine (1.5%), and 5-hydroxytryptamine and D-2-phenylglycine (less than 1%, respectively); Chryseobacterium sp., Chryseobacterium sp. 5-3B [Takenaka 2014]
- acetyl-CoA + (+/-)-1-phenylethylamine -> CoA + ? (6.3% activity compared to L-2-phenylglycine); Chryseobacterium sp., Chryseobacterium sp. 5-3B [Takenaka 2014]
- acetyl-CoA + DL-2-chlorophenylglycine -> CoA + ? (56.9% activity compared to L-2-phenylglycine); Chryseobacterium sp., Chryseobacterium sp. 5-3B [Takenaka 2014]
- acetyl-CoA + DL-2-phenylglycine -> CoA + ? (98% activity compared to L-2-phenylglycine); Chryseobacterium sp., Chryseobacterium sp. 5-3B [Takenaka 2014]
- acetyl-CoA + DL-4-chlorophenylglycine -> CoA + ? (7.4% activity compared to L-2-phenylglycine); Chryseobacterium sp., Chryseobacterium sp. 5-3B [Takenaka 2014]
- acetyl-CoA + L-2-chlorophenylglycine -> CoA + N-acetyl-L-2-chlorophenylglycine (52.9% activity compared to L-2-phenylglycine); Chryseobacterium sp. [Takenaka 2014]
- acetyl-CoA + L-2-phenylglycine -> CoA + (2S)-2-acetylamino-2-phenylacetic acid (100% activity); Chryseobacterium sp. [Takenaka 2014]
- acetyl-CoA + L-2-phenylglycine methyl ester -> CoA + N-acetyl-L-2-phenylglycine methyl ester (75.5% activity compared to L-2-phenylglycine); Chryseobacterium sp. [Takenaka 2014]
- acetyl-CoA + L-4-hydroxyphenylglycine -> CoA + N-acetyl-L-4-hydroxyphenylglycine (16.7% activity compared to L-2-phenylglycine); Chryseobacterium sp. [Takenaka 2014]

Inhibitors (-):
- Mn2+, EDTA, tiron, alpha,alpha'-dipyridyl, phenylglyoxal, phenylmethylsulfonyl fluoride, iodoacetic acid and iodoacetamide do not markedly inhibit the enzyme; Chryseobacterium sp. [Takenaka 2014]
- 4-chloromercuribenzoate (35.2% residual activity after 1 h at 1 mM); Chryseobacterium sp. [Takenaka 2014]
- AgNO3 (22.4% residual activity after 1 h at 1 mM); Chryseobacterium sp. [Takenaka 2014]
- Cu2+ (79.5% residual activity after 1 h at 1 mM); Chryseobacterium sp. [Takenaka 2014]
- diethyldicarbonate (49.3% residual activity after 1 h at 1 mM); Chryseobacterium sp. [Takenaka 2014]
- diethylpyrocarbonate (35.2% residual activity after 1 h at 1 mM); Chryseobacterium sp. [Takenaka 2014]
- Hg2+ (19.8% residual activity after 1 h at 1 mM); Chryseobacterium sp. [Takenaka 2014]
- Mg2+ (94.2% residual activity after 1 h at 1 mM); Chryseobacterium sp. [Takenaka 2014]
- N-ethylmaleimide (34.5% residual activity after 1 h at 1 mM); Chryseobacterium sp. [Takenaka 2014]
- o-phenanthroline (93.1% residual activity after 1 h at 1 mM); Chryseobacterium sp. [Takenaka 2014]

KM:
- 0.145 mM for L-2-phenylglycine (at pH 7.5 and 30°C); Chryseobacterium sp. [Takenaka 2014]
- 0.77 mM for L-2-phenylglycine methyl ester (at pH 7.5 and 30°C); Chryseobacterium sp. [Takenaka 2014]
- 1.41 mM for L-2-chlorophenylglycine (at pH 7.5 and 30°C); Chryseobacterium sp. [Takenaka 2014]

kcat:
- 13.6 s-1 for L-2-phenylglycine (at pH 7.5 and 30°C); Chryseobacterium sp. [Takenaka 2014]
- 19.2 s-1 for L-2-phenylglycine methyl ester (at pH 7.5 and 30°C); Chryseobacterium sp. [Takenaka 2014]
- 7.31 s-1 for L-2-chlorophenylglycine (at pH 7.5 and 30°C); Chryseobacterium sp. [Takenaka 2014]

Specific activity:
- 0.55 µmol/min/mg (cell extract, at pH 7.5 and 30°C); Chryseobacterium sp. [Takenaka 2014]
- 10.5 µmol/min/mg (purified enzyme, at pH 7.5 and 30°C); Chryseobacterium sp. [Takenaka 2014]

Subunits:
- x * 18000, SDS-PAGE; Chryseobacterium sp. [Takenaka 2014]

Molecular weight:
- 18000 Da (x * 18000, SDS-PAGE); Chryseobacterium sp. [Takenaka 2014]

pH optimum:
- 7.5; Chryseobacterium sp. [Takenaka 2014]

Temperature optimum:
- 60 °C; Chryseobacterium sp. [Takenaka 2014]

Storage:
- 4°C, 50 mM sodium potassium phosphate buffer (pH 7.5) containing 0.3 M NaCl, more than 1 month, no loss of activity; Chryseobacterium sp. [Takenaka 2014]

Cloning:
- expressed in Escherichia coli BL21(DE3) cells; Chryseobacterium sp. [Takenaka 2014]

Purification:
- ammonium sulfate precipitation, phenyl-Toyopearl column chromatography, and Cosmogel His-accept column chromatography; Chryseobacterium sp. [Takenaka 2014]

Names used:
- NatA; Chryseobacterium sp. [Takenaka 2014]

References:
[Takenaka 2014] Takenaka, S.; Yoshida, K.; Tanaka, K.; Yoshida, K. Molecular characterization of a novel N-acetyltransferase from Chryseobacterium sp. (2014), Appl. Environ. Microbiol., 80, 1770-1776.